Possible Homo sapiens genes, matched automatically to the figure's text: EGFR, ERRFI1, AKT1, AKT2, AKT3, ABL1, ATM, TP73, ARHGAP24

Caption: Proposed functions of Gene 33 in DDR and apoptosis. Nuclear Gene 33 activates DDR via both EBD-dependent and EBD-independent pathways by directly activating c-Abl and promoting the interaction between ATM and histone H2AX, respectively. Both pathways are dependent on ATM. Activation of c-Abl by Gene 33 also induces apoptosis in a p73-dependent pathway. Gene 33 promotes apoptosis also by inhibiting EGFR and AKT-mediated pro-survival pathway. Both of these pathways are dependent the EBD motif of Gene 33. C, cytoplasm; N, nucleus.
Paper: Nuclear Gene 33/Mig6 regulates the DNA damage response through an ATM serine/threonine kinase–dependent mechanism. Cen Li, et al. J Biol Chem. 2017 Oct 6;292(40):16746-16759. PMC5633135, F9
Pathway figure: Proposed functions of Gene 33 in DDR and apoptosis
